3-mercapto-3-methyl-1-butanol (cpd31835) in ModelSEED biochemistry

formula C5H12OS, charge 0, mass 120.209; SMILES CC(C)(S)CCO; InChIKey GBCGIJAYTBMFHI-UHFFFAOYSA-N

Synonyms: 3-methyl-3-sulfanylbutan-1-ol

MetaCyc CPD-21114

Formed in:
- S-(4-hydroxy-1-methylpentanyl)-L-cysteine <=> Dehydroalanine + 3-mercapto-3-methyl-1-butanol (rxn41310)
- H2O + S-(4-hydroxy-1-methylpentanyl)-L-cysteine <=> NH3 + Pyruvate + 3-mercapto-3-methyl-1-butanol (rxn43955)